a cis-delta7-3-hydroxyC26:1-[acp] (cpd28463) in ModelSEED biochemistry

formula C40H74N3O10PR2S, charge 0; SMILES *[NH2+][C@@H](COP(=O)([O-])OCC(C)(C)[C@@H](O)C(=O)NCCC(=O)NCCSC(=O)C[C@H](O)CCC/C=C\CCCCCCCCCCCCCCCCCC)C(*)=O

Synonyms: a (3R,7Z)-3-hydroxyhexacos-7-enoyl-[acp]; cis-delta7-3-hydroxycerotoyl-ACPs

MetaCyc cis-delta7-3-hydroxycerotoyl-ACPs

Formed in:
- NADPH + H+ + a cis-delta7-3-oxo-C26:1-[acp] <=> NADP + a cis-delta7-3-hydroxyC26:1-[acp] (rxn26635, EC 1.1.1.100)
Consumed in:
- a cis-delta7-3-hydroxyC26:1-[acp] <=> H2O + a trans-delta2-cis-delta7-C26:2-[acp] (rxn26653, EC 4.2.1.M1)